Pathway figure: New and emerging treatments for estrogen receptor-positive breast cancer: focus on everolimus
Paper: New and emerging treatments for estrogen receptor-positive breast cancer: focus on everolimus. Elisavet Paplomata, et al. Ther Clin Risk Manag. 2013;9:27-36. PMC3549674, F1
Text mining of the figure suggests these Homo sapiens genes: IGF1R, EGFR, SRC, PTEN, DEPTOR, TSC2, TSC1, CCND1, GSK3B, RHEB

Caption: Crosstalk between the estrogen receptor and EGFR/HER2/IGF1R membrane tyrosine kinase receptors can lead to gene expression and cell growth independent of hormonal activation, mainly via activation of the MAPK and PI3K pathways.Notes: The estrogen receptor can also be regulated by these membrane receptors, which act as coactivators and lead to phosphorylation of estrogen receptors in the absence of estrogen (ligand-independent receptor activation). The PI3K/Akt/mTOR pathway is a major downstream cellular circuit, which leads to cell proliferation via the mTORC1 complex. The mTORC2 complex activates Akt, which in turn inhibits the proteolysis of cyclin D1/E.Abbreviations: EGFR, epidermal growth factor receptor; IGF1R, insulin-like growth factor-1 receptor; mTOR, mammalian target of rapamycin; HER2, human epidermal growth factor receptor-2; ER, estrogen receptor; TSC1/2, tuberous sclerosis complex proteins 1/2; PI3K, phosphatidylinositol 3-kinase; MAPK, mitogen-activated protein kinase; Src, steroid receptor coactivator.
